Protein lipoylation via endogenous pathway in Prochlorococcus marinus (strain MIT 9211)

Class: Protein modification

Sub-pathway: protein N(6)-(lipoyl)lysine from octanoyl-[acyl-carrier-protein]
Step 1 of 2: Octanoyltransferase, gene lipB (P9211_03991), UniProt A9BE20, EC 2.3.1.181
  octanoyl-[ACP] + L-lysyl-[protein] = N(6)-octanoyl-L-lysyl-[protein] + holo-[ACP] + H(+) [RHEA:17665]
  Location: Cytoplasm
  Function: Catalyzes the transfer of endogenously produced octanoic acid from octanoyl-acyl-carrier-protein onto the lipoyl domains of lipoate-dependent enzymes. Lipoyl-ACP can also act as a substrate although octanoyl-ACP is likely to be the physiological substrate.
  Evidence for the pathway: by sequence model
